Ezrin controls several major cellular functions through the regulation of downstream signaling transduction pathways
Ez-Metastasizing: The Crucial Roles of Ezrin in Metastasis. Rand Gabriel M. Buenaventura, et al. Cells. 2023 Jun;12(12). PMC10297006, F2

Ezrin controls several major cellular functions through the regulation of downstream signaling transduction pathways. Ezrin is transcriptionally regulated by several transcriptional factors, such as SP1 and Six1. Ezrin can activate Rho signaling to augment cell motility and cell adherence. Ezrin can also activate the PI3K/AKT signaling pathway to enhance cell survival. Moreover, Ezrin plays a role in cell phagocytic and cannibalistic processes

Possible Homo sapiens genes, matched automatically to the figure's text: RHO, SIX1, SP1
